Organism: Acinetobacter baylyi (strain ATCC 33305 / BD413 / ADP1)

Sub-pathway: L-tryptophan from chorismate
Step 1 of 5: Anthranilate synthase component 2, gene trpG (ACIAD2461), UniProt P00902, EC 4.1.3.27
  chorismate + L-glutamine = anthranilate + pyruvate + L-glutamate + H(+) [RHEA:21732]
Step 2 of 5: Anthranilate phosphoribosyltransferase, gene trpD (ACIAD2462), UniProt P00500, EC 2.4.2.18
  N-(5-phospho-beta-D-ribosyl)anthranilate + diphosphate = 5-phospho-alpha-D-ribose 1-diphosphate + anthranilate [RHEA:11768]
  Cofactors: Mg(2+)
  Function: Catalyzes the transfer of the phosphoribosyl group of 5-phosphorylribose-1-pyrophosphate (PRPP) to anthranilate to yield N-(5'-phosphoribosyl)-anthranilate (PRA).
  Evidence for the pathway: by sequence model
Step 4 of 5: Indole-3-glycerol phosphate synthase, gene trpC (ACIAD2463), UniProt P00911, EC 4.1.1.48
  1-(2-carboxyphenylamino)-1-deoxy-D-ribulose 5-phosphate + H(+) = (1S,2R)-1-C-(indol-3-yl)glycerol 3-phosphate + CO2 + H2O [RHEA:23476]
Step 5 of 5: Tryptophan synthase alpha chain, gene trpA (ACIAD0642), UniProt Q6FEE6, EC 4.2.1.20
  (1S,2R)-1-C-(indol-3-yl)glycerol 3-phosphate + L-serine = D-glyceraldehyde 3-phosphate + L-tryptophan + H2O [RHEA:10532]
  Evidence for the pathway: by sequence model
Step 5 of 5: Tryptophan synthase beta chain, gene trpB (ACIAD0636), UniProt Q6FEF1, EC 4.2.1.20
  (1S,2R)-1-C-(indol-3-yl)glycerol 3-phosphate + L-serine = D-glyceraldehyde 3-phosphate + L-tryptophan + H2O [RHEA:10532]
  Cofactors: pyridoxal 5'-phosphate
  Function: The beta subunit is responsible for the synthesis of L-tryptophan from indole and L-serine.
  Evidence for the pathway: by sequence model

Pathway: L-tryptophan biosynthesis (amino-acid biosynthesis) in Acinetobacter baylyi (strain ATCC 33305 / BD413 / ADP1).
